Caption: Schematic illustration of the multifunctional nanoplatform (SMP@Mn) combining PTT and STING pathway activation‐based immunotherapy. A) Preparation process and structure of SMP@Mn. B) Treatment procedure and mechanism of SMP@Mn against solid tumor by MRI‐guided PTT combined immunotherapy. Reproduced with permission. [114d] Copyright 2022, JohnWiley & Sons
Paper: Emerging cGAS‐STING Agonist‐Based Nanotherapeutics: Mechanistic Insights and Applications in Cancer Combination Therapy. Zhaomeng Wang, et al. Adv Sci (Weinh). 2025 Sep;12(36). PMC12463035, F10
Pathway figure: The multifunctional nanoplatform (SMP@Mn) combining PTT and STING pathway activation‐based immunotherapy
